Pathway: L-histidine biosynthesis
Organism: Mycolicibacterium paratuberculosis (strain ATCC BAA-968 / K-10) (Mycobacterium paratuberculosis)

Class: Amino-acid biosynthesis

Sub-pathway: L-histidine from 5-phospho-alpha-D-ribose 1-diphosphate
Step 1 of 9: ATP phosphoribosyltransferase, gene hisG (MAP_1846c), UniProt P60805, EC 2.4.2.17
  1-(5-phospho-beta-D-ribosyl)-ATP + diphosphate = 5-phospho-alpha-D-ribose 1-diphosphate + ATP [RHEA:18473]
  Cofactors: Mg(2+)
  Regulation: Feedback inhibited by histidine.
  Location: Cytoplasm
  Evidence for the pathway: by sequence model
Step 2 of 9: Phosphoribosyl-ATP pyrophosphatase, gene hisE (MAP_1847c), UniProt P60537, EC 3.6.1.31
  1-(5-phospho-beta-D-ribosyl)-ATP + H2O = 1-(5-phospho-beta-D-ribosyl)-5'-AMP + diphosphate + H(+) [RHEA:22828]
  Location: Cytoplasm
  Evidence for the pathway: by sequence model
Step 3 of 9: Phosphoribosyl-AMP cyclohydrolase, gene hisI (MAP_1300), UniProt P60543, EC 3.5.4.19
  1-(5-phospho-beta-D-ribosyl)-5'-AMP + H2O = 1-(5-phospho-beta-D-ribosyl)-5-[(5-phospho-beta-D-ribosylamino)methylideneamino]imidazole-4-carboxamide [RHEA:20049]
  Cofactors: Mg(2+), Zn(2+)
  Location: Cytoplasm
  Function: Catalyzes the hydrolysis of the adenine ring of phosphoribosyl-AMP.
  Evidence for the pathway: by sequence model
Step 4 of 9: Phosphoribosyl isomerase A, gene priA (MAP_1297), UniProt P60583, EC 5.3.1.16, 5.3.1.24
  1-(5-phospho-beta-D-ribosyl)-5-[(5-phospho-beta-D-ribosylamino)methylideneamino]imidazole-4-carboxamide = 5-[(5-phospho-1-deoxy-D-ribulos-1-ylimino)methylamino]-1-(5-phospho-beta-D-ribosyl)imidazole-4-carboxamide [RHEA:15469]
  N-(5-phospho-beta-D-ribosyl)anthranilate = 1-(2-carboxyphenylamino)-1-deoxy-D-ribulose 5-phosphate [RHEA:21540]
  Location: Cytoplasm
  Function: Involved in both the histidine and tryptophan biosynthetic pathways.
  Evidence for the pathway: by sequence model
Step 5 of 9: Imidazole glycerol phosphate synthase subunit HisF, gene hisF (MAP_1299), UniProt P60666, EC 4.3.2.10
  5-[(5-phospho-1-deoxy-D-ribulos-1-ylimino)methylamino]-1-(5-phospho-beta-D-ribosyl)imidazole-4-carboxamide + L-glutamine = D-erythro-1-(imidazol-4-yl)glycerol 3-phosphate + 5-amino-1-(5-phospho-beta-D-ribosyl)imidazole-4-carboxamide + L-glutamate + H(+) [RHEA:24793]
  Location: Cytoplasm
  Evidence for the pathway: by sequence model
Step 5 of 9: Imidazole glycerol phosphate synthase subunit HisH, gene hisH (MAP_1296), UniProt P60600, EC 4.3.2.10, 3.5.1.2
  5-[(5-phospho-1-deoxy-D-ribulos-1-ylimino)methylamino]-1-(5-phospho-beta-D-ribosyl)imidazole-4-carboxamide + L-glutamine = D-erythro-1-(imidazol-4-yl)glycerol 3-phosphate + 5-amino-1-(5-phospho-beta-D-ribosyl)imidazole-4-carboxamide + L-glutamate + H(+) [RHEA:24793]
  L-glutamine + H2O = L-glutamate + NH4(+) [RHEA:15889]
  Location: Cytoplasm
  Function: IGPS catalyzes the conversion of PRFAR and glutamine to IGP, AICAR and glutamate. The HisH subunit catalyzes the hydrolysis of glutamine to glutamate and ammonia as part of the synthesis of IGP and AICAR. The resulting ammonia molecule is channeled to the active site of HisF.
  Evidence for the pathway: by sequence model
Step 6 of 9: Imidazoleglycerol-phosphate dehydratase, gene hisB (MAP_1295), UniProt P60886, EC 4.2.1.19
  D-erythro-1-(imidazol-4-yl)glycerol 3-phosphate = 3-(imidazol-4-yl)-2-oxopropyl phosphate + H2O [RHEA:11040]
  Location: Cytoplasm
  Evidence for the pathway: by sequence model
Step 7 of 9: Histidinol-phosphate aminotransferase, gene hisC (MAP_1294), UniProt P61001, EC 2.6.1.9
  L-histidinol phosphate + 2-oxoglutarate = 3-(imidazol-4-yl)-2-oxopropyl phosphate + L-glutamate [RHEA:23744]
  Cofactors: pyridoxal 5'-phosphate
  Evidence for the pathway: by sequence model
Step 9 of 9: Histidinol dehydrogenase, gene hisD (MAP_1293), UniProt P60860, EC 1.1.1.23
  L-histidinol + 2 NAD(+) + H2O = L-histidine + 2 NADH + 3 H(+) [RHEA:20641]
  Cofactors: Zn(2+)
  Evidence for the pathway: by sequence model
